MNXR202533: reaction in the MetaNetX namespace

Reaction: NADH (MNXM10) + butan-2-one (MNXM146122) + H(+) (MNXM1) + NH4(+) (MNXM729302) = (R)-sec-butylamine (MNXM1379558) + NAD(+) (MNXM8) + H2O (WATER)
Mass and charge balanced.

The same reaction in each source database:
- Rhea 76847: (R)-sec-butylamine + NAD(+) + H2O = butan-2-one + NH4(+) + NADH + H(+)
